Regulon: T-box(Phe) regulon
Species: Staphylococcus capitis SK14
Database: RegPrecise 3
Biological process: Amino acid metabolism
Effector: Phe-tRNA
Regulator family: RF00230
Regulog: T-box(Phe) - Staphylococcaceae
Regulator type: RNA regulatory element
Size: 2 genes in 1 operons
Method: comparative genomics reconstruction; positions are relative to the first gene's start codon

Regulated operons:
Operon pheS-pheT
  Element: ATCAACCGATAAAAA... at -301 (score 81.2)
  pheS (STACA0001_2150): Phenylalanyl-tRNA synthetase alpha chain (EC 6.1.1.20)
  pheT (STACA0001_2151): Phenylalanyl-tRNA synthetase beta chain (EC 6.1.1.20)
